A lipid-related gene of Homo sapiens (LIPID MAPS Proteome Database).

EC Number: 2.3.1.23
Summary: Members of the 1-acylglycerol-3-phosphate O-acyltransferase (EC 2.3.1.51) family, such as AGPAT7, catalyze the conversion of lysophosphatidic acid (LPA) to phosphatidic acid (PA), a precursor in the biosynthesis of all glycerolipids. Both LPA and PA are involved in signal transduction (Ye et al., 2005 [PubMed 16243729]).[supplied by OMIM, May 2008]
Biophysicochemical Properties: Kinetic parameters: KM=80 uM for lysophosphatidylethanolamine ; KM=20 uM for oleoyl-CoA ; Vmax=270 pmol/min/mg enzyme with lysophosphatidylethanolamine and oleoyl-CoA as substrates ;
Catalytic Activity: Acetyl-CoA + 1-alkyl-sn-glycero-3- phosphocholine = CoA + 2-acetyl-1-alkyl-sn-glycero-3- phosphocholine.
Catalytic Activity: Acyl-CoA + 1-acyl-sn-glycero-3- phosphatidylserine = CoA + 1,2-diacyl-sn-glycero-3- phosphatidylserine.
Catalytic Activity: Acyl-CoA + 1-acyl-sn-glycero-3-phosphocholine = CoA + 1,2-diacyl-sn-glycero-3-phosphocholine.
Catalytic Activity: Acyl-CoA + 1-acyl-sn-glycero-3- phosphoethanolamine = CoA + 1,2-diacyl-sn-glycero-3- phosphoethanolamine.
Catalytic Activity: Acyl-CoA + 1-alkenylglycerophosphoethanolamine = CoA + 1-alkenyl-2-acylglycerophosphoethanolamine.
Function: Displays acyl-CoA-dependent lysophospholipid acyltransferase activity with a subset of lysophospholipids as substrates; converts lysophosphatidylethanolamine to phosphatidylethanolamine, lysophosphatidylcholine to phosphatidycholine, 1-alkenyl-lysophatidylethanolamine to 1- alkenyl-phosphatidylethanolamine, lysophosphatidylglycerol and alkyl-lysophosphatidylcholine to phosphatidylglycerol and alkyl- phosphatidylcholine, respectively. In contrast, has no lysophosphatidylinositol, glycerol-3-phosphate, diacylglycerol or lysophosphatidic acid acyltransferase activity. Prefers long chain acyl-CoAs (C16, C18) as acyl donors.
Pathway: Lipid metabolism; phospholipid metabolism.
Similarity: Belongs to the 1-acyl-sn-glycerol-3-phosphate acyltransferase family.
Subcellular Location: Endoplasmic reticulum membrane ; Multi- pass membrane protein {ECO
Tissue Specificity: Widely expressed with predominant level in brain.
Reactome pathways: Acyl chain remodelling of PC; Acyl chain remodelling of PE; Acyl chain remodelling of PG; Acyl chain remodelling of PS
GO function: 1-acylglycerophosphocholine O-acyltransferase activity (IEA); 1-alkenylglycerophosphoethanolamine O-acyltransferase activity (IEA); 1-alkylglycerophosphocholine O-acetyltransferase activity (IEA); calcium ion binding (IEA); lysophospholipid acyltransferase activity (IDA)
GO process: cellular lipid metabolic process (TAS); glycerophospholipid biosynthetic process (TAS); phosphatidic acid biosynthetic process (TAS); phosphatidylcholine acyl-chain remodeling (TAS); phosphatidylethanolamine acyl-chain remodeling (TAS); phosphatidylglycerol acyl-chain remodeling (TAS); phosphatidylserine acyl-chain remodeling (TAS); phospholipid metabolic process (IDA); small molecule metabolic process (TAS); triglyceride biosynthetic process (TAS)
GO component: endoplasmic reticulum (IDA); endoplasmic reticulum membrane (TAS); integral component of membrane (IEA); membrane (IDA)
Domains: EF-hand domain pair; Phospholipid/glycerol acyltransferase

Together, these records describe LPCAT4, lysophosphatidylcholine acyltransferase 4 (Homo sapiens).